Ortholog: high mobility group protein B2
KEGG ortholog K11295
Symbol: HMGB2

[Functional classification]
  KEGG Orthology (KO) > Brite Hierarchies > Protein families: genetic information processing > Chromosome and associated proteins
  KEGG Orthology (KO) > Brite Hierarchies > Protein families: signaling and cellular processes > Exosome
  Chromosome and associated proteins > Eukaryotic type > Nucleosome assembly factors > HMG (high mobility group) proteins
  Exosome > Exosomal proteins > Exosomal proteins of colorectal cancer cells

[Genes in model organisms]
  Homo sapiens (human): HMGB2
  Mus musculus (house mouse): Hmgb2
  Rattus norvegicus (rat): Hmgb2, Hmgb2l1, Hmgb2l2
  Danio rerio (zebrafish): hmgb2a

[References]
  van Gent DC et al. Stimulation of V(D)J cleavage by high mobility group proteins. EMBO J 16:2665-70 (1997) PMID:9184213
